Osmoregulated periplasmic glucan (OPG) biosynthesis in Stenotrophomonas maltophilia (strain K279a)

Class: Glycan metabolism

Member: Glucans biosynthesis protein D, gene opgD (Smlt0091), UniProt B2FU50
  Location: Periplasm
  Function: Probably involved in the control of the structural glucose backbone of osmoregulated periplasmic glucans (OPGs).
  Evidence for the pathway: by sequence model
